SYCP2L: innate immunity interactions
Curated in InnateDB. Organism: Homo sapiens.

- APP interacts with SYCP2L (physical association). protein array, PMID 21832049